Source: MetaCyc pathway diagram

Processes:
1. 2 UQH2 [plasma membrane] + 5 H+ + O2 => 5 H+ [outer membrane-bounded periplasmic space] + 2 H2O + 2 UQ [plasma membrane]
   catalysed by: cytochrome bo3 ubiquinol oxidase (CyoC, CyoB, CyoA, CyoD) (needs or is activated by heme o [plasma membrane], ferroheme b [plasma membrane], Cu2+ [plasma membrane], a phospholipid [plasma membrane]) (inhibited by N,N-dimethylacetamide [plasma membrane], 2-n-heptyl-4-hydroxyquinoline-N-oxide [plasma membrane], Co2+ [plasma membrane], Zn2+ [plasma membrane], piericidin A [plasma membrane], N,N-Dimethylformamide [plasma membrane], formamide [plasma membrane], Cd2+ [plasma membrane], potassium cyanide [plasma membrane], azide [plasma membrane], hydrogen sulfide [plasma membrane], hydroxylamine [plasma membrane])
2. 5 H+ + UQ + NADH => NAD+ + UQH2 + 4 H+ [extracellular region]
   catalysed by: NADH-ubiquinone oxidoreductase (NADH-ubiquinone oxidoreductase 39 kDa subunit, NADH-ubiquinone oxidoreductase subunit, NADH-ubiquinone oxidoreductase B 18 kDa subunit, NADH-ubiquinone oxidoreductase 23 kDa subunit, NADH-ubiquinone oxidoreductase MWFE subunit, NADH-ubiquinone oxidoreductase subunit, NADH-ubiquinone oxidoreductase subunit, NADH-ubiquinone oxidoreductase subunit, NADH-ubiquinone oxidoreductase 49kDa subunit, NADH-ubiquinone oxidoreductase chain 1, NADH-ubiquinone oxidoreductase subunit, NADH-ubiquinone oxidoreductase subunit, NADH-ubiquinone oxidoreductase B 14 kDa subunit, NADH-ubiquinone oxidoreductase 51 kDa subunit, NADH-ubiquinone oxidoreductase B 16.6 kDa subunit, NADH-ubiquinone oxidoreductase B 17.2 kDa subunit, NADH-ubiquinone oxidoreductase 15 kDa subunit, NADH-ubiquinone oxidoreductase 27kDa subunit, NADH-ubiquinone oxidoreductase B 13 subunit, NADH-ubiquinone oxidoreductase 24 kDa subunit, NADH-ubiquinone oxidoreductase 20.9 kDa subunit, NADH-ubiquinone oxidoreductase 20 kDa subunit, NADH-ubiquinone oxidoreductase subunit, NADH-ubiquinone oxidoreductase 18/21 kDa subunit, NADH-ubiquinone oxidoreductase PDSW subunit, NADH-ubiquinone oxidoreductase subunit, NADH-ubiquinone oxidoreductase chain 5, NADH-ubiquinone oxidoreductase subunit, NADH-ubiquinone oxidoreductase subunit, NADH-ubiquinone oxidoreductase 75 kDa subunit) (needs or is activated by amobarbital [mitochondrial membrane part], rotenone [mitochondrial membrane part]); NDH-1S (CupA, CupS, proton-translocating NADH-quinone oxidoreductase, subunit NdhF3, proton-translocating NADH-quinone oxidoreductase, subunit NdhD3); NDH-1 (NuoM, NuoG, NuoH, NuoF, NuoE, NuoA, NuoI, NuoN, NuoK, NuoC, NuoB, NuoJ, NuoL) (needs or is activated by FMN [plasma membrane], Ca2+ [plasma membrane], a [4Fe-4S] iron-sulfur cluster [plasma membrane], a [2Fe-2S] iron-sulfur cluster [plasma membrane], Mg2+ [plasma membrane], K+ [plasma membrane]) (inhibited by La3+ [plasma membrane], capsaicin [plasma membrane], 3-undecyl-2-hydroxyl-1,4-naphthoquinone [plasma membrane], NAD+ [plasma membrane], piericidin A [plasma membrane], o-phenanthroline [plasma membrane], myxothiazol [plasma membrane], Zn2+ [plasma membrane]); NDH-1L (NdhK, NdhM, NdhE, NdhH, proton-translocating NADH-quinone oxidoreductase, subunit NdhD1, NdhI, NdhJ, NdhB, proton-translocating NADH-quinone oxidoreductase, subunit NdhF1, NdhA, NdhG, NdhN, NdhL, NdhC); NDH-1M (NdhK, NdhM, NdhE, NdhH, NdhI, NdhJ, NdhB, NdhA, NdhG, NdhN, NdhL, NdhC)

This is the pathway NADH to cytochrome bo oxidase electron transfer I

Identifier: PWY0-1335
